Peptidoglycan biosynthesis in Brachyspira hyodysenteriae (strain ATCC 49526 / WA1)

Class: Cell wall biogenesis

Member: Phospho-N-acetylmuramoyl-pentapeptide-transferase, gene mraY (BHWA1_01638), UniProt C0R1X0, EC 2.7.8.13
  UDP-N-acetyl-alpha-D-muramoyl-L-alanyl-gamma-D-glutamyl-meso-2,6-diaminopimeloyl-D-alanyl-D-alanine + di-trans,octa-cis-undecaprenyl phosphate = di-trans,octa-cis-undecaprenyl diphospho-N-acetyl-alpha-D-muramoyl-L-alanyl-D-glutamyl-meso-2,6-diaminopimeloyl-D-alanyl-D-alanine + UMP [RHEA:28386]
  Cofactors: Mg(2+)
  Location: Cell inner membrane; Multi-pass membrane protein
  Evidence for the pathway: by sequence model
Member: UDP-N-acetylmuramate--L-alanine ligase, gene murC (BHWA1_00310), UniProt C0QXF2, EC 6.3.2.8
  UDP-N-acetyl-alpha-D-muramate + L-alanine + ATP = UDP-N-acetyl-alpha-D-muramoyl-L-alanine + ADP + phosphate + H(+) [RHEA:23372]
  Location: Cytoplasm
  Function: Cell wall formation.
  Evidence for the pathway: by sequence model
